Target: ZMIZ1
Organism: Homo sapiens
Identifier: Q9ULJ6
Protein name: Zinc finger MIZ domain-containing protein 1

Regulation collected from pathway and interaction resources:
- NOTCH1 (Neurogenic locus notch homolog protein 1) activates ZMIZ1 [Lit-BM-17, SIGNOR; PMID 26522984]
- AR (Androgen receptor) regulates transcription of ZMIZ1 [HTRIdb, ReMap, RegNetwork, TRED, DoRothEA confidence B; PMID 20610535]
- FOXP3 (Forkhead box protein P3) regulates transcription of ZMIZ1 [HTRIdb; PMID 20554955]
- Small molecules without a cited paper, each acts on ZMIZ1: 60953 [CancerDrugsDB]
- Binding partners, no direction known: CACHD1 [HPRD, SPIKE; PMID 12421765, 17145710]; CNTNAP2 [HPRD, SPIKE; PMID 12421765, 17145710]; TBC1D4 [HPRD, SPIKE; PMID 12421765, 17145710]

Intercellular roles and location: intracellular
NetPath pathways: Androgen receptor (AR)